A mathematical model


Species
- intact: initial 75
- one_taf: initial 25
- two_taf: initial 0
- three_taf: initial 0
- four_taf: initial 0
- ROS: initial 100
- Source: initial 1; fixed
- Sink: initial 0; fixed
- div_marker: initial 0

Reactions
1. first_hit: intact + ROS => one_taf + ROS
   rate = kdam * intact * ROS
2. second_hit: one_taf + ROS => two_taf + ROS
   rate = kdam * one_taf * ROS
3. third_hit: two_taf + ROS => three_taf + ROS
   rate = kdam * two_taf * ROS
4. fourth_hit: three_taf + ROS => four_taf + ROS
   rate = kdam * three_taf * ROS
5. ROS_production: Source => ROS
   rate = kprodROS * Source
6. ROS_removal: ROS => Sink
   rate = kremROS * ROS
7. Intact_cell_division: intact => 2 intact
   rate = kdivintact * intact
8. One_taf_cell_division: one_taf => 2 one_taf
   rate = kdiv1taf * one_taf
9. Two_taf_cell_division: two_taf => 2 two_taf
   rate = kdiv2taf * two_taf
10. Three_taf_cell_division: three_taf => 2 three_taf
   rate = kdiv3taf * three_taf
11. Four_taf_cell_division: four_taf => 2 four_taf
   rate = kdiv4taf * four_taf
12. Intact_cell_death: intact => Sink
   rate = kdeathintact * intact
13. one_taf_cell_death: one_taf => Sink
   rate = kdeath1taf * one_taf
14. two_taf_cell_death: two_taf => Sink
   rate = kdeath2taf * two_taf
15. three_taf_cell_death: three_taf => Sink
   rate = kdeath3taf * three_taf
16. four_taf_cell_death: four_taf => Sink
   rate = kdeath4taf * four_taf

Parameters
kdam = 1e-10; kdeathintact = 0; kdeath1taf = 0; kdeath2taf = 0; kdeath3taf = 0; kdeath4taf = 0; kdivintact = 0; kdiv1taf = 0; kdiv2taf = 0; kdiv3taf = 0; kdiv4taf = 0; kprodROS = 1e-06
kremROS = 1e-10

This is Cardiomyocyte Telomere Damage by ROS without Cell Division (BioModels MODEL1608250001).